Reaction: PMF [side 1] + beta-L-fucose [side 1] = PMF [side 2] + beta-L-fucose [side 2]
Mass and charge balanced. Transport between compartments.
Compounds:
- PMF (MNXM01; mnx:PMF), H, charge 1, SMILES [H+]
- beta-L-fucose (MNXM1106904; chebi:42589), C6H12O5, charge 0, SMILES C[C@@H]1O[C@H](O)[C@@H](O)[C@H](O)[C@@H]1O

The same reaction in each source database:
- ModelSEED: H+ [outside] + beta-L-fucopyranose [outside] = H+ [inside] + beta-L-fucopyranose [inside]

Names: TRANS-RXNAVI-26524.ce.brachyexp.CPD0-1107_CPD0-1107

Source identifiers: ModelSEED rxn29623
MetaNetX MNXR178909
